Schematic model of NKILA functions during the invasion-metastasis cascade in NSCLC
Long non-coding RNA NKILA inhibits migration and invasion of non-small cell lung cancer via NF-κB/Snail pathway. Zhiliang Lu, et al. J Exp Clin Cancer Res. 2017;36:54. PMC5393036, Fig. 7

Schematic model of NKILA functions during the invasion-metastasis cascade in NSCLC. NKILA, which could be directly activated by TGF-β, inhibits NSCLC cell migration and invasion by binding the NF-κB: IκB complex and masking the phosphorylation sites of IκB from IKK to inhibit the IKK-induced IκB phosphorylation and NF-κB activation. Subdued NF-κB signal pathway activation lead to lower snail expression and then suppress NSCLC cell EMT

Automatic matches of the figure's words to Homo sapiens gene names (unchecked): SMAD2, SMAD4, NKILA, SMAD3
